# PslL (pslK, PA2241)

Organism: Pseudomonas aeruginosa PAO1
Location: Cytoplasmic Membrane
General function: biofilm formation, single-species biofilm formation, extracellular polysaccharide biosynthetic process

## Gene Ontology
Process: biofilm formation; single-species biofilm formation; extracellular polysaccharide biosynthetic process